Kinetic measurements of one enzymatic reaction
Escherichia coli: gentamicin 3'-N-acetyltransferase (EC 2.3.1.60). Source: Substrate specificity and structure-activity relationships of gentamicin acetyltransferase I. The dependence of antibiotic resistance (PMID 681328).
  - forward direction; rate law Michaelis-Menten; pH 7.8, 25 °C; Km(Gentamicin C2) 3.3e-07 ± 3e-08 M, concentration(Acetyl-CoA) 6e-05 M, Vmax 5.167e-05 ± 2.667e-06 katal g^-1, kcat/Km(Gentamicin C2) 8.7e+06 ± 6e+05 M^-1 s^-1

Reaction: Acetyl-CoA + Gentamicin C2 <-> Coenzyme A + N3'-Acetylgentamicin C2 (SABIO-RK)